MNXR198547: 2 HydroxybutyrateNAD oxidoreductase

Reaction: NADH (MNXM10) + 2-oxobutanoate (MNXM159) + H(+) (MNXM1) = 2-hydroxybutanoate (MNXM1363880) + NAD(+) (MNXM8)
Mass and charge balanced.
Compounds:
- NADH (MNXM10; chebi:57945), C21H27N7O14P2, charge -2, SMILES NC(=O)C1=CN([C@@H]2O[C@H](COP(=O)([O-])OP(=O)([O-])OC[C@H]3O[C@@H](N4C=NC5=C4N=CN=C5N)[C@H](O)[C@@H]3O)[C@@H](O)[C@H]2O)C=CC1
- 2-oxobutanoate (MNXM159; chebi:16763), C4H5O3, charge -1, SMILES CCC(=O)C(=O)[O-]
- H(+) (MNXM1; mnx:PROTON), H, charge 1, SMILES [H+]
- 2-hydroxybutanoate (MNXM1363880; chebi:64552), C4H7O3, charge -1, SMILES CCC(O)C(=O)[O-]
- NAD(+) (MNXM8; chebi:57540), C21H26N7O14P2, charge -1, SMILES NC(=O)C1=CC=C[N+]([C@@H]2O[C@H](COP(=O)([O-])OP(=O)([O-])OC[C@H]3O[C@@H](N4C=NC5=C4N=CN=C5N)[C@H](O)[C@@H]3O)[C@@H](O)[C@H]2O)=C1
EC numbers: 1.1; 1.1.1; 1.1.1.27 (L-lactate dehydrogenase); 1.1.1.272 (D-2-hydroxyacid dehydrogenase (NADP(+))); 1.1.1.28 (D-lactate dehydrogenase)

The same reaction in each source database:
- BiGG 2HBO (2 HydroxybutyrateNAD oxidoreductase): 2-Oxobutanoate + H+ + Nicotinamide adenine dinucleotide - reduced = Nicotinamide adenine dinucleotide + 2 Hydroxybutyrate C4H7O3
- SABIO-RK 1293: NAD+ + 2-Hydroxybutyrate = NADH + H+ + 2-Oxobutyrate
